MNXR172147: alcohol dehydrogenase (nicotinoprotein)

Reaction: 4-(hydroxylamino)-N,N-dimethylaniline + (E)-coniferaldehyde = N,N-dimethyl-4-nitrosoaniline + (E)-coniferol
Mass and charge balanced.
EC numbers: 1.1.99.36 (alcohol dehydrogenase (nicotinoprotein))

The same reaction in each source database:
- SABIO-RK 14257: Coniferyl alcohol + N,N-Dimethyl-4-nitrosoaniline = Coniferaldehyde + 4-(Hydroxylamino)-N,N-dimethylaniline
